# ABC-type D-galactofuranose transporter
EC 7.5.2.9
Class: Translocases > Catalysing the translocation of carbohydrates and their derivatives > Linked to the hydrolysis of a nucleoside triphosphate
Systematic name: ATP phosphohydrolase (ABC-type, D-galactofuranose-transporting)
Also called: D-galactofuranose transporting ATPase; D-galactofuranose ABC transporter

Reaction
ATP + H2O + D-galactofuranose-[galactofuranose-binding protein][side 1] = ADP + phosphate + D-galactofuranose[side 2] + [galactofuranose-binding protein][side 1]

Substrates
ATP; H2O; D-galactofuranose-[galactofuranose-binding protein][side 1]

Products
ADP; phosphate; D-galactofuranose[side 2]; [galactofuranose-binding protein][side 1]

Comment
ATP-binding cassette (ABC) type transporter, characterized by the presence of two similar ATP-binding domains/proteins and two integral membrane domains/proteins. The enzyme from Escherichai coli interacts with a periplasmic substrate binding protein and mediates the high affinity uptake of D-galactofuranose. The periplasmic binding protein exhibits selective binding of D-galactofuranose over D-galactopyranose.

Orthologs
galactofuranose transport system ATP-binding protein (ytfR, K10820): E. coli ytfR

History
EC 7.5.2.9 created 2019

References
Horler RS et al. Furanose-specific sugar transport: characterization of a bacterial galactofuranose-binding protein. J Biol Chem 284:31156-63 (2009) PMID:19744923
